SNN1 (SGD:S000005030)
GO-CAM causal activity model. Organism: Saccharomyces cerevisiae S288C.

Annotated activities:
- SNN1 acts in regulation of protein localization [PMID 23547030]
- SNN1 has no recorded molecular function [GO_REF:0000015]
- SNN1 acts in endosome organization [PMID 23547030]
Other statements:
- SNN1 (located in endosome) [PMID 14562095]
- SNN1 (part of BLOC-1 complex) [PMID 21159114]